SWR1 (SGD:S000002742)
GO-CAM causal activity model. Organism: Saccharomyces cerevisiae S288C.

Annotated activities:
- SWR1 acts in recombinational repair [PMID 31533921]
- SWR1 acts in chromatin remodeling [PMID 14645854]
- SWR1 has nucleosomal DNA binding [PMID 35263135]
- SWR1 has structural molecule activity [PMID 16299513]
Other statements:
- SWR1 (located in cytosol) [PMID 22932476]
- SWR1 (located in nucleus) [PMID 22932476]
- SWR1 (part of Swr1 complex) [PMID 14690608]